TGFBR1 LBD Mutants in Cancer

Organism: Homo sapiens
Source: Reactome R-HSA-3656535

Mutations in the ligand-binding domain (LBD) of TGF-beta receptor 1 (TGFBR1) have been reported as germline mutations in Ferguson-Smith tumor (multiple self-healing squamous epithelioma - MSSE), an autosomal-dominant skin cancer condition (Ferguson-Smith et al. 1934, Ferguson-Smith et al. 1971), with tumors frequently showing loss of heterozygosity of the wild-type TGFBR1 allele (Goudie et al. 2011). Somatic mutations in the LBD of TGFBR1 have been reported in esophageal carcinoma (Dulak et al. 2013).
Evidence (PubMed): 21358634, 23525077, 5173258

Parent pathway: Loss of Function of TGFBR1 in Cancer

Steps:

Step 1: TGFBR2 does not recruit TGFBR1 LBD Mutants
Failed reaction: it does not take place, and no products form. Normal inputs: 2 TGFBR1 LBD Mutants:FKBP1A + Dimeric TGFB1:TGFBR2 homodimer
Compartment: plasma membrane
Missense mutations in the ligand-binding domain (LBD) of TGF-beta receptor 1 (TGFBR1) found in Ferguson-Smith tumor i.e. mutliple self-healing squamous epithelioma (Goudie et al. 2011) and in esophageal cancer (Dulak et al. 2013) affect residues Cys41 (C41), Asn45 (N45), Gly52 (G52) and Pro83 (P83) that are all conserved between human, mouse, rat, porcine, bovine and Xenopus TGFBR1. While these TGFBR1 residues have not been identified as residues involved in interface contacts between TGFBR1 and TGF-beta 1 (TGFB1) ligand (Radaev et al. 2010), they may still allow the LBD of TGFBR1 to achieve an appropriate conformation for the interaction with TGBR2-bound TGFB1.
TGFBR1 G52R mutant was shown to be expressed on the cell surface but unresponsive to TGF-beta treatment (Goudie et al. 2011). Other LBD mutants - TGFBR1 C41Y, TGFBR1 N45S, TGFBR1 P83L and TGFBR1 P83S - have not been directly functionally studied but are assumed to behave similarly to TGFBR1 G52R.
Nonsense and frameshift mutations in the LBD of TGFBR1 that were reported in Ferguson-Smith tumor (Goudie et al. 2011) - TGFBR1 R80* and TGFBR1 N45Kfs*30 - are likely to trigger nonsense-mediated decay of mutant mRNAs, as they happen close to the 5' end of the transcript (Hagan et al. 1995). Even if they were partially translated, they could not be presented at the cell surface because they lack the transmembrane domain. These mutants are not shown here.
Where:
  TGFBR1 LBD Mutants:FKBP1A = complex of TGFBR1 LBD Mutants, FKBP1A
  TGFBR1 LBD Mutants = any of TGFBR1 G52R, TGFBR1 C41Y, TGFBR1 N45S, TGFBR1 P83L, TGFBR1 P83S
  Dimeric TGFB1:TGFBR2 homodimer = complex of TGFBR2 homodimer, Dimeric TGFB1
  TGFBR2 homodimer = complex of 2 TGFBR2
  Dimeric TGFB1 = complex of 2 TGFB1
Evidence (PubMed): 21358634, 23525077, 20207738, 7823948

Genes (4): FKBP1A, TGFB1, TGFBR1, TGFBR2